Reaction: two adjacent thymidines in DNA = hnu + a thymine-thymine (6-4) photoproduct in DNA
Not balanced or not checked.

The same reaction in each source database:
- MetaCyc: a thymine-thymine (6-4) photoproduct in DNA + hν => two adjacent thymidines in DNA

Names: (6-4)DNA photolyase
EC numbers: 4.1.99.13 ((6-4)DNA photolyase)
Source identifiers: MetaCyc RXN-19239
MetaNetX MNXR164238
